Molecular pathway of glycolysis in NSPCs
Metabolic circuits in neural stem cells. Do-Yeon Kim, et al. Cell Mol Life Sci. ;71(21):4221-4241. PMC4394599, F2

Molecular pathway of glycolysis in NSPCs. After glucose is taken up through glucose transporter (GLUT), it is converted to pyruvate by glycolysis. In turn, the pyruvate enters the energy-generating TCA cycle. HIF-1α contributes to glycolysis via turning on the expression of Glut and hexokinase (HK2). Also, HIF-1α increases the expression of pyruvate dehydrogenase kinase (PDK), which blocks the entry of pyruvate into the TCA cycle. MYC cooperates with HIF in activating several glycolytic genes. FoxO mediates glycolysis via activating transcription of glycolytic enzymes (Pgd, Pdk4) as well as ROS-detoxifying genes. The PI3K–AKT axis stimulates glycolysis by directly regulating glycolytic enzymes and by activating mTOR. The p53 suppresses glycolysis through TP53-induced glycolysis and apoptosis regulator (TIGAR) and increases mitochondrial metabolism via SCO2. G-6-P glucose-6-phosphate, PEP phosphoenolpyruvate, α-KG α-ketoglutarate, OAA Oxaloacetate, PPP Pentose Phosphate Pathway. The dashed lines indicate loss of p53 function

Text mining of the figure suggests these Homo sapiens genes: HK2, SCO2, PTEN, PGD, TIGAR, MTOR, MYC, PDK4, ENO1
